CCDC88C (coiled-coil domain containing 88C)
Signalling relations curated in SPIKE. Organism: Homo sapiens.

Downstream: CCDC88C inhibits (-) DVL1 by physical interaction [Oshita 2003, PMID 14750955]
Interacts with: DVL1 [PMID 14750955]